MNXR195993: S-adenosyl-L-methionine:isoeugenol O-methyltransferase

Reaction: S-adenosyl-L-homocysteine + (E)-isomethyleugenol + H(+) = S-adenosyl-L-methionine + (E)-isoeugenol
Mass and charge balanced.
Compounds:
- S-adenosyl-L-homocysteine (MNXM1102167; chebi:57856), C14H20N6O5S, charge 0, SMILES NC1=NC=NC2=C1N=CN2[C@@H]1O[C@H](CSCC[C@H]([NH3+])C(=O)[O-])[C@@H](O)[C@H]1O
- (E)-isomethyleugenol (MNXM1108234; chebi:6877), C11H14O2, charge 0, SMILES C/C=C/C1=CC=C(OC)C(OC)=C1
- H(+) (MNXM1; mnx:PROTON), H, charge 1, SMILES [H+]
- S-adenosyl-L-methionine (MNXM1363767; chebi:59789), C15H23N6O5S, charge 1, SMILES C[S+](CC[C@H]([NH3+])C(=O)[O-])C[C@H]1O[C@@H](N2C=NC3=C2N=CN=C3N)[C@H](O)[C@@H]1O
- (E)-isoeugenol (MNXM1368861; chebi:50545), C10H12O2, charge 0, SMILES C/C=C/C1=CC=C(O)C(OC)=C1
EC numbers: 2.1.1.146 ((iso)eugenol O-methyltransferase); 2.1.1.279 (trans-anol O-methyltransferase)

The same reaction in each source database:
- KEGG R07240 (S-adenosyl-L-methionine:isoeugenol O-methyltransferase): S-Adenosyl-L-methionine + Isoeugenol <=> S-Adenosyl-L-homocysteine + Methylisoeugenol
- MetaCyc 2.1.1.146-RXN: S-adenosyl-L-methionine + isoeugenol => H+ + isomethyleugenol + S-adenosyl-L-homocysteine
- Rhea 17081: (E)-isoeugenol + S-adenosyl-L-methionine = (E)-isomethyleugenol + S-adenosyl-L-homocysteine + H(+)
- ModelSEED rxn05007 (S-adenosyl-L-methionine:isoeugenol O-methyltransferase; (iso)eugenol O-methyltransferase; R07240): S-Adenosyl-L-methionine + Isoeugenol = S-Adenosyl-homocysteine + H+ + Isomethyleugenol
